Organism: Mus musculus

Receptors in cell-cell communication lists:
Aqp3 (Aquaporin-3): listed by MEBOCOST; metabolite receptor; PMID 32213983

Ligand: Glycerol